Curated chemical-gene interactions, Comparative Toxicogenomics Database
Organism: Homo sapiens

Interactions in context:
- the compound inhibits the reaction [lipopolysaccharide, Escherichia coli O111 B4 results in increased expression of PLA2G7 mRNA] (PMID 21432021)
- the compound binds to and results in decreased activity of PTAFR protein (PMID 11529688, 9599246)
- the compound inhibits the reaction [Platelet Activating Factor binds to PTAFR protein] (PMID 11529688)

Compound: BN 50739 (MeSH C064509)
